NrdR - Shewanellaceae
Shewanellaceae, RegPrecise 3

Biological process: Deoxyribonucleotide biosynthesis
Effector: Deoxyribonucleotides
Regulator family: NrdR
Regulator type: Transcription factor
Regulation mode: repressor
Genomes: Shewanella sp MR-4 (5 genes); Shewanella sp MR-7 (5 genes); Shewanella sp ANA-3 (5 genes); Shewanella oneidensis MR-1 (5 genes); Shewanella piezotolerans WP3 (5 genes); Shewanella denitrificans OS217 (5 genes); Shewanella frigidimarina NCIMB 400 (5 genes); Shewanella putrefaciens CN-32 (5 genes); Shewanella loihica PV-4 (5 genes); Shewanella baltica OS155 (5 genes); Shewanella amazonensis SB2B (5 genes); Shewanella sp W3-18-1 (5 genes); Shewanella woodyi ATCC 51908 (5 genes); Shewanella pealeana ATCC 700345 (5 genes); Shewanella sediminis HAW-EB3 (5 genes); Shewanella halifaxensis HAW-EB4 (5 genes)
Most common sites: CCTCACTATCTTGTAT, ACACCATATCTTGTGT, ACACCATATATAGTGT, ACCATATATAGTGTGT, TCACTATATGTAGTGT, ACACTATATGTAGTGT

Regulated gene orthologs, most conserved first:
- nrdD (Ribonucleotide reductase of class III (anaerobic), large subunit (EC 1.17.4.2)): 16 of 16 genomes (Shewmr4_2441, Shewmr7_2511, Shewana3_2603, SO2834, swp_3165, Sden_1419, Sfri_2443, Sputcn32_1540, Shew_2449, Sbal_1665, Sama_1275, Sputw3181_2559, Swoo_3049, Spea_2619, Ssed_1600, Shal_2692)
- nrdG (Ribonucleotide reductase of class III (anaerobic), activating protein (EC 1.97.1.4)): 16 of 16 genomes (Shewmr4_2440, Shewmr7_2510, Shewana3_2602, SO2833, swp_3164, Sden_1420, Sfri_2442, Sputcn32_1541, Shew_2448, Sbal_1666, Sama_1276, Sputw3181_2558, Swoo_3048, Spea_2618, Ssed_1601, Shal_2691)
- nrdA (Ribonucleotide reductase of class Ia (aerobic), alpha subunit (EC 1.17.4.1)): 16 of 16 genomes (Shewmr4_1916, Shewmr7_2062, Shewana3_1969, SO2415, swp_2478, Sden_1952, Sfri_2133, Sputcn32_2073, Shew_1946, Sbal_2059, Sama_1728, Sputw3181_1939, Swoo_2303, Spea_2064, Ssed_2306, Shal_2036)
- nrdB (Ribonucleotide reductase of class Ia (aerobic), beta subunit (EC 1.17.4.1)): 16 of 16 genomes (Shewmr4_1915, Shewmr7_2063, Shewana3_1968, SO2416, swp_2476, Sden_1953, Sfri_2134, Sputcn32_2074, Shew_1945, Sbal_2058, Sama_1727, Sputw3181_1938, Swoo_2302, Spea_2063, Ssed_2307, Shal_2035)
- SO2417 (Ferredoxin): 16 of 16 genomes (Shewmr4_1914, Shewmr7_2064, Shewana3_1967, SO2417, swp_2475, Sden_1954, Sfri_2135, Sputcn32_2075, Shew_1944, Sbal_2057, Sama_1726, Sputw3181_1937, Swoo_2301, Spea_2062, Ssed_2308, Shal_2034)
